Pathway figure: CXCR1 blockade selectively targets human breast cancer stem cells in vitro and in xenografts
Paper: CXCR1 blockade selectively targets human breast cancer stem cells in vitro and in xenografts. Christophe Ginestier, et al. J Clin Invest. 2010 Feb 1;120(2):485-497. PMC2810075, F6
Candidate Homo sapiens genes, from OCR of the figure and alias matching: FAS, FADD, PTEN, CTNNB1, CXCR1

Caption: (A) Potential IL-8/CXCR1 cell signaling in CSCs. CXCR1 activation upon IL-8 binding induces FAK phosphorylation. Active FAK phosphorylates AKT and activates the WNT pathway, which regulates stem cell self-renewal and FOXO3A that regulates cell survival. Activation of FAK protects CSCs from a FASL/FAS-mediated bystander effect by inhibiting FADD, a downstream effector of FAS signaling. In the presence of chemotherapy, only the bulk tumor cells are sensitive to the treatment and release a high level of IL-8 and FASL proteins during the apoptotic process. Breast CSCs are stimulated via an IL-8–mediated bystander effect and are resistant to the bystander killing effect mediated by FASL. TCF, T cell factor. (B) Repertaxin treatment blocks IL-8/CXCR1 signaling and inhibits breast CSC self-renewal and survival. When repertaxin treatment is combined with chemotherapy, the CSCs are sensitized to the bystander killing effect mediated by FASL.
